Pathway figure: Effect of PLAU in granulosa cells
Paper: Upregulation of PLAU in granulosa cells disrupts steroid hormone synthesis and promotes apoptosis by activating NF-κB signaling pathway in PCOS. Wenxiu Chen, et al. J Ovarian Res. 2026;19(NA). PMC12977547, F10
Automatic matches of the figure's words to Homo sapiens gene names (unchecked): BAX, BCL2, PLAU, PLAUR

Caption: Overview of the effect of PLAU in granulosa cells. PLAU activates the NF-κB signaling pathway by binding to PLAUR and increases the expression of Bax, ultimately leading to apoptosis. Additionally, upregulated PLAU existed in nucleus increased the expression of CYP19A1
